Automatic matches of the figure's words to Homo sapiens gene names (unchecked): CASR, TRPC1, ATP2A2, JUN, FOS

Caption: Calcium signaling regulation in keratinocytes. (1) Increased intracellular calcium levels are regulated by calcium influx through transient receptor potential cation channel subfamily C member 1 (TRPC1) and calcium transport into the Golgi apparatus via secretory pathway calcium ATPase 1 (SPCA1). Additionally, calcium is sequestered back into the endoplasmic reticulum by SERCA2, preventing cytosolic calcium overload. (2) Extracellular Ca2+ also represents a signal for activation of the G-protein-coupled calcium-sensing receptor (CaSR), which, via an intracellular signal transduction mechanism, actives phospholipase C (PLC). PLC hydrolyzes phosphatidylinositol 4,5-bisphosphate (PIP2) into the second messenger inositol 1,4,5-trisphosphate (IP3) and diacylglycerol (DAG). (3) IP3 binds to Ca2+ channels located on the ER and Golgi membrane, resulting in their opening and the release of Ca2+ from intracellular reserves into the cytosol. (4) Increased intracellular Ca2+ leads to the activation of a series of calcium-dependent proteins. One example is calmodulin, a Ca2+-binding protein, which in turn activates calcineurin phosphatase. (5) The latter mediates the dephosphorylation of nuclear factor of activated T-cells (NFAT), a transcription factor that migrates into the nucleus and activates gene expression typical of the Ca2+ signaling pathway. DAG leads to the activation of protein kinase C (PKC) that is involved in the phosphorylation and activation of intracellular effector proteins, including the Fos/Jun transcription factor family, mediating the transcription of keratinocyte differentiation genes. (6) Finally, calcium homeostasis is restored. This is accomplished by SERCA2 and SPCA1 transporters that mediate the reuptake of Ca2+ into intracellular stores in the ER and Golgi, respectively
Paper: Genetics of Darier’s Disease: New Insights into Pathogenic Mechanisms. Barbara Moschella, et al. Genes (Basel). 2025 Jun;16(6). PMC12191890, F5
Pathway figure: Calcium signaling regulation in keratinocytes
